Possible Homo sapiens genes, matched automatically to the figure's text: COL3A1, SERPINB13, PGLYRP4, FOSL1, COL1A1, CD14, SPINK6, SIX4, PPP1R1B, COL6A5, EGFL6

Caption: The interaction networks of “pathways-differentially expressed lncRNAs-target genes”. The triangle is for lncRNA, the “V” represents the target gene, and the ellipse is for the GO terms of the target gene, respectively. A total of 93 DELs were regulated with 14 mRNAs in the interactive network
Paper: Comprehensive transcriptomic analysis unveils the interplay of mRNA and LncRNA expression in shaping collagen organization and skin development in Dezhou donkeys. Xinrui Wang, et al. Front Genet. 2024;15(NA). PMC10884126, F8
Pathway figure: Interaction networks of “pathways-differentially expressed lncRNAs-target genes”
